iECUMN_1333: Alanine and Aspartate Metabolism
Organism: Escherichia coli UMN026
10 reactions and 13 genes.

1. Alanine racemase, EC 5.1.1.1
   L-Alanine ⇌ D-Alanine  (cytosol)
   Genes: dadX or alr

2. D-Amino acid dehydrogenase, EC 1.4.99.1
   D-Alanine + Flavin adenine dinucleotide oxidized + H2O → Flavin adenine dinucleotide reduced + Ammonium + Pyruvate  (cytosol)
   Genes: dadA

3. L-alanine transaminase, EC 2.6.1.2
   2-Oxoglutarate + L-Alanine ⇌ L-Glutamate + Pyruvate  (cytosol)
   Genes: yfbQ or yfdZ

4. Aspartate transaminase, EC 2.6.1.1
   2-Oxoglutarate + L-Aspartate ⇌ L-Glutamate + Oxaloacetate  (cytosol)
   Genes: aspC

5. L-asparaginase, EC 3.5.1.38, 3.5.5.4, 3.5.1.1
   L-Asparagine + H2O → L-Aspartate + Ammonium  (periplasm)
   Genes: ansB

6. Valine-pyruvate aminotransferase, EC 2.6.1.66
   3-Methyl-2-oxobutanoate + L-Alanine → Pyruvate + L-Valine  (cytosol)
   Genes: avtA

7. L-aspartase, EC 4.3.1.1
   L-Aspartate → Fumarate + Ammonium  (cytosol)
   Genes: aspA

8. L-asparaginase, EC 3.5.1.38, 3.5.5.4, 3.5.1.1
   L-Asparagine + H2O → L-Aspartate + Ammonium  (cytosol)
   Genes: ansA or iaaA

9. Asparagine synthase (glutamine-hydrolysing), EC 6.3.5.4
   L-Aspartate + ATP + L-Glutamine + H2O → AMP + L-Asparagine + L-Glutamate + H+ + Diphosphate  (cytosol)
   Genes: asnB

10. Asparagine synthetase, EC 6.3.1.1, 6.3.5.4
   L-Aspartate + ATP + Ammonium → AMP + L-Asparagine + H+ + Diphosphate  (cytosol)
   Genes: asnA

Genes: dadX, alr, yfbQ, yfdZ, aspA, aspC, ansA, iaaA, ansB, asnB, asnA, dadA, avtA